Curated chemical-gene interactions, Comparative Toxicogenomics Database
Organism: Canis lupus familiaris

Effects on cell and tissue processes:
- the compound results in decreased wound healing, spreading of cells, in Madin Darby Canine Kidney Cells (PMID 17563369)

Compound: LM11 compound (MeSH C521938)
